PTR3 (SGD:S000001925)
GO-CAM causal activity model. Organism: Saccharomyces cerevisiae S288C.

Annotated activities:
- PTR3 has amino acid sensor activity; part of response to amino acid (occurs in plasma membrane) [mutant phenotype: PMID 11454748]
Other statements:
- PTR3 (located in plasma membrane) [direct assay: PMID 10409731]